ARID1A: pathway-derived functional interactions
Reactome functional interaction network. Organism: Homo sapiens.

- ARID1A acts on [catalysis, same complex, shared input] TCF7L1, TCF7L2.
- ARID1A acts on [catalysis] AXIN1, CCND1, EN1, EN2, H3-3A, H3C1, H3C15, H4C1, MMP7, MYC, MYCL, MYCN, PPARD, TBXT.
- ARID1A is acted on by [expression control, same complex, shared input] JUN.
- ARID1A is acted on by [expression control] JUND, SP1, TAF1.
- ARID1A is functionally linked, without direction, to [predicted, same complex] BAZ1B, CHAF1A, SUPT16H.
- ARID1A is functionally linked, without direction, to [same complex, shared input] ACTB, ACTL6A, ACTL6B, ATF2, BCL11A, BCL11B, BCL7A, BCL7B, BCL7C, BCL9, C19ORF84, CHD3, CHD4, CREBBP, CTNNB1, DNMT3A, DNMT3L, DPF1, DPF2, DPF3, EP300, GTF2A1, GTF2B, GTF3A, HDAC1, HDAC2, IRF-1, IRF2, IRF3, IRF7, KAT2B, LEF1, MBD3, MITF, MTA1, MTA2, MTA3, NCOA3, NR3C1, PHF10, PIWIL4, POLR2, PYGO1, PYGO2, RBBP4, RBBP7, RELA, SMAD1, SMAD4, SMARCA2, SMARCA4, SMARCB1, SMARCC1, SMARCC2, SMARCD1, SMARCE1, SPOCD1, SS18, SS18L1.
- ARID1A is functionally linked, without direction, to [same complex] BAF53A, RXRA, SMARCD2, SMARCD3, TOP2B.
- ARID1A is functionally linked, without direction, to [same reaction] IRF4, MED1, SNW1, USF1.
- ARID1A is functionally linked, without direction, to [shared input] ARID1B.